RERE (arginine-glutamic acid dipeptide (RE) repeats)
Signalling relations curated in SPIKE. Organism: Homo sapiens.

- Upstream: MIR200B inhibits (-) RERE. activity assay [Karres 2007, PMID 17923093]
- Upstream: MIR429 inhibits (-) RERE. activity assay [Karres 2007, PMID 17923093]
- Downstream: RERE regulates (effect not stated) ATN1. Extracted automatically from Kegg XML filespath:hsa05050
- Interacts with: PSMA3 (IP) [PMID 16713569]; RBFOX2 (IP) [PMID 16713569]; EYA3 (IP) [PMID 16713569]; PRRC2A (IP) [PMID 16713569]; EHMT2 [PMID 18451879]; ECM1 (IP) [PMID 16713569]; KRTAP4-12 (IP) [PMID 16713569]; ZMYND8 (IP) [PMID 16713569]; ATN1 (IP) [PMID 16713569]; ALG13 (Y2H) [PMID 16713569, 17145710]; EFEMP1 (IP) [PMID 16713569]; TRIM22 (IP) [PMID 16713569]; CBFA2T2 (IP) [PMID 16713569]; KAT7 (Y2H) [PMID 16169070]; PLPP7 (Y2H) [PMID 16713569]; KIAA1549L (Y2H) [PMID 16713569]; PPP1R13B (Y2H) [PMID 16713569]; KAT6A (IP) [PMID 16713569]; EFEMP2 (IP) [PMID 16713569]; PLSCR1 (IP) [PMID 16713569]; SUMO2 (Y2H) [PMID 16169070]; TRIP6 (IP) [PMID 16713569]